Organism: Mus musculus

Ligands in cell-cell communication lists:
1. A0A0R4J003: listed by OmniPath ligrecextra; PMID 32196115
2. A2RTV8: listed by OmniPath ligrecextra; PMID 32196115
3. Adcyap1 (Pituitary adenylate cyclase-activating polypeptide): listed by OmniPath ligrecextra; PMID 32196115
4. Adm (Pro-adrenomedullin): listed by OmniPath ligrecextra; PMID 32196115
5. Adm2 (Protein ADM2): listed by OmniPath ligrecextra; PMID 32196115
6. Avp (Vasopressin-neurophysin 2-copeptin): listed by OmniPath ligrecextra; PMID 32196115
7. Calca (Calcitonin gene-related peptide 1): listed by OmniPath ligrecextra; PMID 32196115
8. Cga (Glycoprotein hormones alpha chain): listed by OmniPath ligrecextra; PMID 32196115
9. Crh (Corticotropin-releasing hormone): listed by OmniPath ligrecextra; PMID 32196115
10. E9Q4F3: listed by OmniPath ligrecextra; PMID 32196115
11. Fshb (Follitropin subunit beta): listed by OmniPath ligrecextra; PMID 32196115
12. G3X9G6: listed by OmniPath ligrecextra; PMID 32196115
13. Gcg (Pro-glucagon): listed by OmniPath ligrecextra; PMID 32196115
14. Ghrh (Somatoliberin): listed by OmniPath ligrecextra; PMID 32196115
15. Gip (Gastric inhibitory polypeptide): listed by OmniPath ligrecextra; PMID 32196115
16. Iapp (Islet amyloid polypeptide): listed by OmniPath ligrecextra; PMID 32196115
17. Nps (Neuropeptide S): listed by OmniPath ligrecextra; PMID 32196115
18. Pomc (Pro-opiomelanocortin): listed by OmniPath ligrecextra; PMID 32196115
19. Pth (Parathyroid hormone): listed by OmniPath ligrecextra; PMID 32196115
20. Pth2 (Tuberoinfundibular peptide of 39 residues): listed by OmniPath ligrecextra; PMID 32196115
21. Q5RL10: listed by OmniPath ligrecextra; PMID 32196115
22. Q924X4: listed by OmniPath ligrecextra; PMID 32196115
23. Rln3 (Relaxin-3): listed by OmniPath ligrecextra; PMID 32196115
24. Sct (Secretin): listed by OmniPath ligrecextra; PMID 32196115

Receptor: A0A0R4J100